CGS 24592
Rattus norvegicus, Comparative Toxicogenomics Database, MeSH C086164

Effects on cell and tissue processes:
- CGS 24592 inhibits the reaction [Lisinopril results in decreased regulation of blood pressure], in Cardiovascular System (PMID 10892668)
- CGS 24592 inhibits the reaction [Losartan results in decreased regulation of blood pressure], in Cardiovascular System (PMID 10892668)
